# LG 100268
KEGG compound C15640

Properties
- Formula: C24H29NO2
- Exact mass: 363.2198
- Mol weight: 363.49

Cross-references
- CAS: 153559-76-3
- PubChem: 17396630
- PDB-CCD: LG2[PDBj]
- NIKKAJI: J1.641.790D
